Pathway figure: Scheme for the chloroplast retrograde signaling pathway controlling nuclear gene expression in PSI-photoinhibited leaves
Paper: PSI Photoinhibition and Changing CO2 Levels Initiate Retrograde Signals to Modify Nuclear Gene Expression. Mehmet Kılıç, et al. Antioxidants (Basel). 2023 Nov;12(11). PMC10669900, F8

Caption: Scheme for the chloroplast retrograde signaling pathway controlling nuclear gene expression in PSI-photoinhibited leaves. PSI-PI treatment induces the accumulation of electrons on the acceptor side of PSI, which increases ROS production, followed by damage to FeS centers in PSI (FeSA, FeSB, FeSX). Damage to FeS centers may lead to the release of iron. Iron is scavenged by ferritins (FERs), but when the iron content exceeds the binding capacity of FERs, the rise in iron concentration initiates a retrograde signaling cascade, activating iron homeostasis genes responding to excess iron and repressing iron-deficiency genes. The signal also activates the genes encoding PSI-acceptor-side pathways, cyclic electron flow (CEF), the Calvin–Benson–Bassham (CBB) cycle, and photorespiration (PR). Alternatively, FeS centers may be released from the damaged PSI and transported to the cytosol via NEET protein, transferring the signal from the chloroplast to the nucleus. The mediators of the signaling cascade are unknown. Furthermore, the expression of CEF, CBB cycle, and PR genes may also be regulated by a combination of red-light-induced transcription factors like HY5 and HYH and Fe signaling.
